Organism: Homo sapiens
Source: CORUM
Cell line: HeLa nuclear extract
Purification: coimmunoprecipitation; molecular sieving
Reference: PMID 10393184

Subunits (5):
- HTATSF1 (HIV-1 Tat specific factor 1): 17S U2 SnRNP complex component HTATSF1
- CDK9 (cyclin dependent kinase 9): Cyclin-dependent kinase 9
- SUPT5H (SPT5 homolog, DSIF elongation factor subunit): Transcription elongation factor SPT5
- POLR2A (RNA polymerase II subunit A): DNA-directed RNA polymerase II subunit RPB1
- NUCLEOLIN (nucleolin multifunctional protein): Nucleolin

Complex: RNA pol II containing coactivator complex Tat-SF
All fractions with Tat stimulatory activity contained these components as well as CDK9.
Functions: DNA binding; nucleus; regulation of DNA-templated transcription; regulation of RNA biosynthetic process
